Complex: GAL3-GAL80 transcription regulation complex
Organism: Saccharomyces cerevisiae S288C
Complex Portal accession: CPX-1042
Assembly: Heterotetramer

Acts to relieve the repression of the GAL4 positive regulator of gene expression. The GAL network is a small set of genes that regulates galactose import and metabolism. The transcriptional activator GAL4 activates a set of enzymatic and regulatory genes by binding to their promoter regions. When galactose is the sole carbon source, the galactose-metabolizing enzymes are expressed at 1000 times their level in glucose. In the absence of galactose, GAL4 activity is repressed by forming a complex with the transcriptional repressor GAL80 (CPX-1044). In the presence of galactose and ATP, the GAL3-GAL80 complex forms, removing GAL80 from the GAL4-activation domain, which is then able to recruit the transcriptional machinery. It is also possible a tripartite complex forms (GAL4-GAL80-GAL3), which counterbalances the effect of GAL80 on GAL4 and allows GAL4 to interact with promoters. GAL3 primarily binds with ATP and galactose in the cytoplasm, then moves into the nucleus to interact with GAL80. A paralogous complex, GAL1-GAL80 (CPX-1043) can also form but appears to have lower activity as a transcriptional inducer of GAL genes. It is possible that GAL3-GAL80 may be involved solely in the short-term response to galactose and GAL1-GAL80 is required for continued expression of the GAL genes.

Properties: The interaction between the two GAL80 occurs largely through the interaction between two large beta-sheets, forming a very extensive dimerization surface. The interaction between the two GAL3 molecules is less extensive and occurs largely through water molecules.The GAL3-GAL80 interaction occurs through a complex network of hydrogen bonds. GAL3 binds galactose and Mg2+-ATP, which induce the closed conformation of the protein and enables GAL80 binding. A 2543 A2 surface area gets buried when a dimer of GAL80 binds the two monomers of GAL3, and an additional 647 A2 is buried due to GAL80-induced GAL3 dimer formation.

Gene Ontology: positive regulation of transcription from RNA polymerase II promoter by galactose (GO:0000435); galactose metabolic process (GO:0006012); nucleus (GO:0005634); transcription regulator complex (GO:0005667)

Components:
- alpha-D-galactose (CHEBI:28061), 2 copies
- MgATP(2-) (CHEBI:30617), 2 copies
- GAL80 (Galactose/lactose metabolism regulatory protein GAL80, UniProt P04387), 2 copies
- GAL3 (Protein GAL3, UniProt P13045), 2 copies

PDB structures: 3v2u
Evidence: physical interaction evidence used in manual assertion (ECO:0000353); intact:EBI-13916429
References: PMID 25220841